# Linustatin
KEGG compound C08333

Properties:
  Formula: C16H27NO11
  Exact mass: 409.1584
  Mol weight: 409.39

Classification:
  Phytochemical compounds > Amino acid related compounds > Cyanogenic glucosides > Cyanogenic glucosides derived from valine or isoleucine
  Glycosides > O-glycosides > Cyanogenic glycosides

Cross-references:
  CAS: 72229-40-4
  PubChem: 10531
  KNApSAcK: C00001447
  NIKKAJI: J412.305K
